Organism: Homo sapiens
Source: CORUM
Cell line: HeLa cells
Purification: anti tag coimmunoprecipitation; cosedimentation through density gradient
Reference: PMID 21190939

Subunits (3):
- IFIT3 (interferon induced protein with tetratricopeptide repeats 3): Interferon-induced protein with tetratricopeptide repeats 3
- IFIT2 (interferon induced protein with tetratricopeptide repeats 2): Interferon-induced protein with tetratricopeptide repeats 2
- IFIT1 (interferon induced protein with tetratricopeptide repeats 1): Interferon-induced protein with tetratricopeptide repeats 1

Complex: IFI1-IFI2-IFI3 complex
IFI1, IFI2, and IFI3 exist as 150 –200-kDa complexes in the cytoplasm.
Functions: cytoplasm; apoptotic process
